Reaction: H2O + Poly[(R)-3-hydroxybutanoate]n-x <-> Poly[(R)-3-hydroxybutanoate]x + Poly[(R)-3-hydroxybutanoate]n-x (SABIO-RK)

Cupriavidus necator: poly(3-hydroxybutyrate) depolymerase (EC 3.1.1.75).
  H2O + Poly[(R)-3-hydroxybutanoate]n-x => Poly[(R)-3-hydroxybutanoate]x + Poly[(R)-3-hydroxybutanoate]n-x; recombinant; pH 8.5, 30 °C; Km(Poly[(R)-3-hydroxybutanoate]n-x) 0.00035 M, Vmax 0.0013 mol s^-1 g^-1, Vmax/Km(Poly[(R)-3-hydroxybutanoate]n-x) 3.667 l g^-1 s^-1, concentration(Poly[(R)-3-hydroxybutanoate]n-x) 0 to 0.01 M
  H2O + Poly[(R)-3-hydroxybutanoate]n-x => Poly[(R)-3-hydroxybutanoate]n-x + Poly[(R)-3-hydroxybutanoate]x; recombinant; pH 8.5, 30 °C; concentration(Poly[(R)-3-hydroxybutanoate]n-x) 0 to 0.01 M, Km(Poly[(R)-3-hydroxybutanoate]n-x) 0.00011 M, Vmax 0.0009 mol s^-1 g^-1, Vmax/Km(Poly[(R)-3-hydroxybutanoate]n-x) 8.167 l g^-1 s^-1